Text mining of the figure suggests these Homo sapiens genes: ATF6, XBP1, ATF4, MX1
Text mining of the figure suggests these Mus musculus genes: Atf6, Xbp1, Atf4, Mx1

Caption: Schematic representation of the proposed model for MX1’s role in ERS-mediated cell fate. (A) When misfolded proteins begin to accumulate within the ER lumen, the BiP chaperone breaks free from PERK, IRE1, and ATF6 to bind to misfolded proteins, activating the unfolded protein response (UPR). The intensity and duration of ERS are decisive factors that define the cellular fate to survival or death []. (B) MX1 may sequester BiP, enhancing PERK-mediated pathway activation, leading to cell death. Further, HO-1 may favor this ERS axis, enhancing MX1 levels. ERAD = Endoplasmic-reticulum-associated protein degradation.
Paper: Myxovirus Resistance Protein 1 (MX1), a Novel HO-1 Interactor, Tilts the Balance of Endoplasmic Reticulum Stress towards Pro-Death Events in Prostate Cancer. Emiliano Ortiz, et al. Biomolecules. 2020 Jul;10(7):1005. PMC7407234, F6
Pathway figure: Proposed model for MX1’s role in ERS-mediated cell fate
